FTH1: pathway-derived functional interactions
Reactome functional interaction network. Organism: Homo sapiens.

- FTH1 is acted on by [expression control] GATA1, HNF4A, SMARCB1, STAT3.
- FTH1 is functionally linked, without direction, to [same complex, shared input] CLINT1, PUM1, SCARA5, SH3D19.